Yilmaz2016 - Genome scale metabolic model - Caenorhabditis elegans (iCEL1273) (BioModels MODEL1604210000): Tyrosine metabolism
Organism: Caenorhabditis elegans
16 reactions and 24 genes.

reaction | equation | compartment | EC | gene rule | PMID
RC02519: Homogentisate:oxygen 1,2-oxidoreductase (decyclizing) | Homogentisate + O2 => 4-Maleylacetoacetate + H+ | cytosol | - | hgo-1 | -
RC03181: 4-Maleylacetoacetate cis-trans-isomerase | 4-Maleylacetoacetate => 4-Fumarylacetoacetate | cytosol | - | Y53G8B.1 or gst-42 or gst-43 | -
RC01364: 4-fumarylacetoacetate fumarylhydrolase | 4-Fumarylacetoacetate + H2O => Acetoacetate + Fumarate + H+ | cytosol | - | fah-1 | -
RC00731: L-Tyrosine:oxygen oxidoreductase | O2 + 2 L-Tyrosine => 2 3,4-Dihydroxy-L-phenylalanine | cytosol | - | tyr-1 or tyr-2 or tyr-3 or tyr-4 or tyr-5 or tyr-6 | -
RC02078: L-Tyrosine,L-dopa:oxygen oxidoreductase | 2 3,4-Dihydroxy-L-phenylalanine + O2 => 2 Dopaquinone + 2 H2O | cytosol | - | tyr-1 or tyr-2 or tyr-3 or tyr-4 or tyr-5 or tyr-6 | -
RCC0018: melanine biosynthesis (merged) | 2 Dopaquinone + 0.5 O2 => 3,4-Dihydroxy-L-phenylalanine + Indole-5,6-quinone + H2O + CO2 | cytosol | - | tyr-1 or tyr-2 or tyr-3 or tyr-4 or tyr-5 or tyr-6 | -
RC02080: 3,4-Dihydroxy-L-phenylalanine carboxy-lyase | 3,4-Dihydroxy-L-phenylalanine + H+ => CO2 + Dopamine | cytosol | - | bas-1 or basl-1 or hdl-1 or tdc-1 | -
RC02535: 3,4-dihydroxyphenetylamine,ascorbate:oxygen oxidoreductase (beta-hydroxylating) | Dopamine + L-Ascorbate + O2 => Norepinephrine + Dehydroascorbate + H2O | cytosol | - | tbh-1 | -
RC02532: 4-[(1R)-2-Amino-1-hydroxyethyl]-1,2-benzenediol:oxygen oxidoreductase (deaminating) (flavin-containing) | Norepinephrine + H2O + O2 => 3,4-Dihydroxymandelaldehyde + Ammonium + Hydrogen peroxide | cytosol | - | amx-2 | -
RC04880: 3,4-dihydroxyphenylethyleneglycol:NAD+ oxidoreductase | 3,4-Dihydroxyphenylethyleneglycol + NAD+ <=> 3,4-Dihydroxymandelaldehyde + NADH + H+ | cytosol | - | D2063.1 or adh-5 or adh-1 or sodh-2 or Y50D4C.2 | -
RC04886: melanine biosynthesis (last step) | Indole-5,6-quinone + O2 <=> Eumelanin + H2O | cytosol | - | unknown gene | -
RC00736: L-tyrosine carboxy-lyase (tyramine-forming) | H+ + L-Tyrosine => CO2 + Tyramine | cytosol | - | bas-1 or basl-1 or hdl-1 or tdc-1 | -
RC02382: Tyramine:oxygen oxidoreductase (deaminating) (flavin-containing) | Tyramine + H2O + O2 => 4-Hydroxyphenylacetaldehyde + Ammonium + Hydrogen peroxide | cytosol | - | amx-2 | -
RC02695: 4-Hydroxyphenylacetaldehyde:NAD+ oxidoreductase | 4-Hydroxyphenylacetaldehyde + NAD+ + H2O <=> 4-Hydroxyphenylacetate + NADH + 2 H+ | cytosol | - | alh-5 | -
RC02697: 4-Hydroxyphenylacetaldehyde:NADP+ oxidoreductase | 4-Hydroxyphenylacetaldehyde + NADP+ + H2O <=> 4-Hydroxyphenylacetate + NADPH + 2 H+ | cytosol | - | alh-5 | -
RC01815: L-Tyrosine,tetrahydrobiopterin:oxygen oxidoreductase (3-hydroxylating) (Dihydrobiopterin forming) | Tetrahydrobiopterin + L-Tyrosine + O2 => 3,4-Dihydroxy-L-phenylalanine + 6,7-Dihydrobiopterin + H2O | cytosol | - | cat-2 | -

Genes: hgo-1, Y53G8B.1, gst-42, gst-43, fah-1, tyr-1, tyr-2, tyr-3, tyr-4, tyr-5, tyr-6, bas-1, basl-1, hdl-1, tdc-1, D2063.1, adh-5, adh-1, sodh-2, Y50D4C.2, cat-2, tbh-1, alh-5, amx-2